Renal hypodysplasia and aplasia
KEGG disease H00822
Category: Congenital malformation

Renal hypodysplasia and aplasia (RHDA) is a heterogeneous condition encompassing a spectrum of kidney development defects including renal agenesis, hypoplasia, and (cystic) dysplasia. Heterozygous mutations of several genes have been identified as genetic causes of RHDA with various severity.

## Genes
* (RHDA1) ITGA8 (integrin subunit alpha 8)
* (RHDA2) FGF20 (fibroblast growth factor 20)
* (RHDA3) GREB1L (GREB1 like retinoic acid receptor coactivator)
* (RHDA4) GFRA1 (GDNF family receptor alpha 1)

## Pathways
* PI3K-Akt signaling pathway (hsa04151)
* Regulation of actin cytoskeleton (hsa04810)

## Classification
* Human diseases in ICD-11 classification > 20 Developmental anomalies > Structural developmental anomalies primarily affecting one body system > Structural developmental anomalies of the urinary system > LB30  Structural developmental anomalies of kidneys

## Cross-references
* ICD-11: LB30.00
* MeSH: C536482 C563261
* OMIM: 191830 615721 617805 619887

## References
* Jenkins D et al. De novo Uroplakin IIIa heterozygous mutations cause human renal adysplasia leading to severe kidney failure. J Am Soc Nephrol 16:2141-9 (2005) doi:10.1681/ASN.2004090776
* Schonfelder EM et al. Mutations in Uroplakin IIIA are a rare cause of renal hypodysplasia in humans. Am J Kidney Dis 47:1004-12 (2006) doi:10.1053/j.ajkd.2006.02.177
* Humbert C et al. Integrin alpha 8 recessive mutations are responsible for bilateral renal agenesis in humans. Am J Hum Genet 94:288-94 (2014) PMID:24439109 [RHDA1]
* Barak H et al. FGF9 and FGF20 maintain the stemness of nephron progenitors in mice and man. Dev Cell 22:1191-207 (2012) PMID:22698282 [RHDA2]
* De Tomasi L et al. Mutations in GREB1L Cause Bilateral Kidney Agenesis in Humans and Mice. Am J Hum Genet 101:803-814 (2017) PMID:29100091 [RHDA3]
* Arora V et al. Biallelic Pathogenic GFRA1 Variants Cause Autosomal Recessive Bilateral Renal Agenesis. J Am Soc Nephrol 32:223-228 (2021) PMID:33020172 [RHDA4]
